Heterocyclic Cathinones as Inhibitors of Kynurenine Aminotransferase II—Design, Synthesis, and Evaluation
Heterocyclic Cathinones as Inhibitors of Kynurenine Aminotransferase II—Design, Synthesis, and Evaluation. Michal Maryška, et al. Pharmaceuticals (Basel). 2021 Dec;14(12):1291. PMC8708382, F1

Schematic representation of the kynurenine pathway and the detailed description of KAT-II catalyzed transformation of kynurenine to kynurenic acid. IDO = indolamine-2,3-dioxygenase, TDO = tryptophan-2,3-dioxygenase, KMO = kynurenine-3-monooxygenase, KAT = kynurenine aminotransferase, NMDAR = N-methyl-d-aspartate receptor, KYN = kynurenine, KYNA = kynurenic acid, 3-HK = 3-hydroxykynurenine, QUIN = quinolinic acid, PLP = pyridoxal-5′-phosphate.

Candidate Homo sapiens genes, from OCR of the figure and alias matching: IDO1, AADAT, KATNB1, F11R, TSTD1, GRIN1, GRIN2A, GRIN2B, GRIN2C, GRIN2D, GRIN3A, GRIN3B, KMO
